Pathway figure: Summary model for rAdV DNA sensing
Paper: Adenovirus Detection by the cGAS/STING/TBK1 DNA Sensing Cascade. Eric Lam, et al. J Virol. 2014 Jan;88(2):974-981. PMC3911663, F5
Text mining of the figure suggests these Homo sapiens genes: AIM2, IRF3, DDX41, CGAS, IRF7, TLR9, MYD88, IRF5

Caption: Summary model for rAdV DNA sensing. Following endosomal entry of rAdV into the cell (lower left), viral DNA can trigger the TLR9 pathway, which through the MyD88 adaptor leads to activation of IRF7 and IRF5 but not IRF3. Alternatively, adenovirus escapes the endosome, revealing virus and viral DNA complexes to the cytosolic compartment. An array of DNA sensors are available to bind viral DNA; one DNA sensor, cyclic GMP-AMP synthase (cGAS), has been shown to influence the antiviral response to adenovirus infection in murine endothelial and macrophage cell lines. DNA engagement by cGAS results in production of a unique cGAMP containing 2′5′ and 3′5 linkages that bind to the adaptor STING and leads to TBK1 activation. Active TBK1 mediates C-terminal phosphorylation of IRF3. IRF3 dimerizes, translocates to the nucleus (indicated by the double-line structure), and associates with transcription units (IFN-β or ISG15, -54, and -56). In collaboration with additional transcription factors (NF-κB, ATF/cJUN), gene expression is induced. AIM2 and p204 are Hin-200 proteins that complex with ASC through pyrin domains to form an inflammasome complex, leading to secretion of IL-1 and IL-18. DNA template present either in the cytosol or in the nucleus can be transcribed. Small viral RNAs have been implicated in stimulating the antiviral response through activation of RNA sensors (MDA-5 and RIG-I) which in turn complex with IPS (MAVS) and activate TBK1.
